General model of the RHO OF PLANTS (ROP) signalling pathway
RHO OF PLANTS signalling and the activating ROP GUANINE NUCLEOTIDE EXCHANGE FACTORS: specificity in cellular signal transduction in plants. Philipp Denninger, et al. J Exp Bot. 2024 Jun 24;75(12). PMC11194304, F1

General model of the RHO OF PLANTS (ROP) signalling pathway. GUANINE NUCLEOTIDE EXCHANGE FACTORS (GEFs) activate ROPs by catalysing the exchange of GDP for GTP, which enhances ROP plasma membrane attachment. In plants, three classes of GEFs, which have characteristic catalytic GEF domains, can activate ROPs. SPIKE contains a DOCK domain, SWITCHING B-CELL COMPLEX-ASSOCIATED PROTEIN 70 (SWAP70) contains a DBL domain, and ROPGEFs contain the plant-specific PRONE domain. Active ROPs recruit different scaffolding proteins of the ROP INTERACTING CRIB-CONTAINING PROTEIN (RIC), ROP INTERACTING PARTNER (RIP), or BOUNDARY OF ROP DOMAIN (BDR) families to activate downstream signalling pathways. Depending on the complex composition and the recruited scaffold, specific pathways can be activated. GTPase ACTIVATING PROTEINS (GAPs) inactivate ROPs by promoting the hydrolysis reaction of ROPs from GTP to GDP. In plants, two classes of GAPs are found: PH domain-containing PHGAPs and plant-specific ROPGAPs, of which most contain a CRIB domain. Interaction of GAPs with ROPs can be enhanced by ARMADILLO REPEAT ONLY (ARO) or ROP1 enhancer 4 (REN4) scaffolding proteins. Furthermore, GUANOSINE NUCLEOTIDE DISSOCIATION INHIBITORs (GDIs) can sequester ROPs in the cytosol to ensure their inactivity. Both the activation and inactivation can be regulated by phosphorylation of the ROP regulators. GEFs are phosphorylated and activated by RECEPTOR-LIKE KINASEs (RLKs) and ACGVIII kinases, while GAPs are stabilized by phosphorylation via BRASSINOSTEROID-INSENSITIVE2 (BIN2). ROS, reactive oxygen species; TOR, TARGET OF RAPAMYCIN

Text mining of the figure suggests these Homo sapiens genes: ARHGEF2, SLC2A4RG, MTG1, OPN1LW, FXYD5, CYP19A1, BIN2, AGFG1, RIPK1, DCAF1, RPAIN, ACTA1, ACTA2, ACTB, ACTC1, ACTG1, ACTG2, RORC
